OR8K3: pathway-derived functional interactions
Reactome functional interaction network. Organism: Homo sapiens.

- OR8K3 is functionally linked, without direction, to [same complex, shared input] GNAL, GNB1, GNG13.